Ligand: NIHP
Type: synthetic organic

Targets:
- β1-adrenoceptor [ADRB1] (antagonist; pKi 7.1; human; PMID 10079020)
- β2-adrenoceptor [ADRB2] (antagonist; pKi 6.0; human; PMID 10079020)